Curated chemical-gene interactions, Comparative Toxicogenomics Database
Organism: Homo sapiens

Effects on cell and tissue processes:
- the compound results in decreased cellular metabolic process, in Hep G2 Cells (PMID 36617552)
- the compound results in decreased cellular metabolic process, in Hepatocytes, Cell Line, Tumor (PMID 36617552)

Compound: succinylsulfathiazole (MeSH C009342)
